Multiple, short protein binding motifs in ORC1 and CDC6 control the initiation of DNA replication.
Source: Biofactoid, through Pathway Commons. Organism: Homo sapiens.
Genes (2): CCNA2, CDK1
The pairs below are inferred automatically from reactions and complexes. Any citations are for those, not for the pair itself.

Relations between its molecules:
Found in complexes with one another: CCNA2, CDK1 [PMID 8423786, 12006500, 14681455, 16009130].